MetaCyc pathway: spermine and spermidine degradation III

2 reactions in ModelSEED biochemistry, ordered through shared intermediates.

1. rxn13388 | spermidine:oxygen oxidoreductase (spermidine-forming) | H2O + O2 + Spermine => H2O2 + Spermidine + 3-Aminopropanal | EC 1.5.3.16, 1.5.3.17
2. rxn15946 | spermidine:oxygen oxidoreductase (3-aminopropanal-forming) | H2O + O2 + Spermidine => H2O2 + Putrescine + 3-Aminopropanal | EC 1.5.3.17

Classes: Spermine and Spermidine Degradation; Amine and Polyamine Degradation; Degradation/Utilization/Assimilation